A KEGG ortholog group

[Diseases]
- Gout (H01532)

[Functional classification]
- KEGG Orthology (KO) > Brite Hierarchies > Protein families: signaling and cellular processes > Transporters
- Transporters > Solute carrier family (SLC) > SLC17: Vesicular glutamate transporter
- Transporters > Major facilitator superfamily (MFS) > Organic acid transporters > Anion:cation symporter (ACS) family

This ortholog is MFS transporter, ACS family, solute carrier family 17 (sodium-dependent inorganic phosphate cotransporter), member 1/2/3/4.
KEGG ortholog K12300
Symbol: SLC17A1S

[Genes in model organisms]
- Homo sapiens (human): SLC17A4, SLC17A2, SLC17A3, SLC17A1
- Mus musculus (house mouse): Slc17a3, Slc17a1, Slc17a2, Slc17a4
- Rattus norvegicus (rat): Slc17a1, Slc17a3, Slc17a2, Slc17a4

[Cross-references]
- TC: 2.A.1.14

[References]
- Shibui A et al. Isolation and chromosomal mapping of a novel human gene showing homology to Na+/PO4 cotransporter. J Hum Genet 44:190-2 (1999) doi:10.1007/s100380050140
